(R)-mevalonate biosynthesis in Aspergillus fumigatus (strain CBS 144.89 / FGSC A1163 / CEA10) (Neosartorya fumigata)

Class: Metabolic intermediate biosynthesis

Sub-pathway: (R)-mevalonate from acetyl-CoA
Step 1 of 3: Acetyl-CoA acetyltransferase erg10A, mitochondrial, gene erg10A, UniProt B0XMC1, EC 2.3.1.9
  2 acetyl-CoA => acetoacetyl-CoA + CoA [RHEA:21036] PMID:32005728
  Cofactors: K(+)
  Location: Mitochondrion
  Evidence for the pathway: experimental (PMID:32005728)
Step 1 of 3: Acetyl-CoA acetyltransferase erg10B, cytosolic, gene erg10B, UniProt B0YA65, EC 2.3.1.9
  2 acetyl-CoA => acetoacetyl-CoA + CoA [RHEA:21036]
  Cofactors: K(+)
  Regulation: Activity is increased by monovalent cations such as K(+), Rb(+) or Cs(+).
  Location: Cytoplasm, cytosol
  Function: Acetyl-CoA acetyltransferase; part of the first module of ergosterol biosynthesis pathway that includes the early steps of the pathway, conserved across all eukaryotes, and which results in the formation of mevalonate from acetyl-coenzyme A (acetyl-CoA) (Probable) (PubMed:32005728). In this module, the cytosolic acetyl-CoA acetyltransferase erg10B catalyzes the formation of acetoacetyl-CoA (PubMed:32005728). The hydroxymethylglutaryl-CoA synthases AFUA_8G07210 and AFUA_3G10660 then condense acetyl-CoA with acetoacetyl-CoA to form HMG-CoA (Probable). The rate-limiting step of the early module is the reduction to mevalonate by the 3-hydroxy-3-methylglutaryl-coenzyme A (HMG-CoA) reductases hmg1 and hmg2 (PubMed:22106303, PubMed:30940706). Mevalonate is also a precursor for the extracellular siderophore triacetylfusarinine C (TAFC) (PubMed:22106303).
  Evidence for the pathway: experimental
